Coenzyme F420 biosynthesis in Methanococcus maripaludis (strain C7 / ATCC BAA-1331)

Class: Cofactor biosynthesis

Member: Lactaldehyde dehydrogenase, gene MmarC7_0731, UniProt A6VH72, EC 1.2.1.22
  (S)-lactaldehyde + NAD(+) + H2O = (S)-lactate + NADH + 2 H(+) [RHEA:14277]
  Function: Involved in F420 biosynthesis through the oxidation of lactaldehyde to lactate.
Member: 2-amino-5-formylamino-6-ribosylaminopyrimidin-4(3H)-one 5'-monophosphate deformylase, gene arfB (MmarC7_0980), UniProt A6VHX1, EC 3.5.1.102
  2-amino-5-formylamino-6-(5-phospho-D-ribosylamino)pyrimidin-4(3H)-one + H2O = 2,5-diamino-6-(1-D-ribosylamino)pyrimidin-4(3H)-one 5'-phosphate + formate + H(+) [RHEA:27282]
  Cofactors: Fe(2+), Zn(2+)
  Function: Catalyzes the hydrolysis of the formamide of 2-amino-5-formylamino-6-ribosylamino-4(3H)-pyrimidinone 5'-monophosphate (FAPy) to form 2,5-diamino-6-ribosylamino-4(3H)-pyrimidinone 5'-phosphate (APy).
  Evidence for the pathway: by sequence model
Member: 2-phospho-L-lactate guanylyltransferase, gene cofC (MmarC7_1116), UniProt A6VIA6, EC 2.7.7.68
  (2S)-2-phospholactate + GTP + H(+) = (2S)-lactyl-2-diphospho-5'-guanosine + diphosphate [RHEA:63424]
  Function: Guanylyltransferase that catalyzes the activation of (2S)-2-phospholactate (2-PL) as (2S)-lactyl-2-diphospho-5'-guanosine, via the condensation of 2-PL with GTP. It is involved in the biosynthesis of coenzyme F420, a hydride carrier cofactor.
  Evidence for the pathway: by sequence model
Member: 2-phospho-L-lactate transferase, gene cofD (MmarC7_1402), UniProt A6VJ39, EC 2.7.8.28
  (2S)-lactyl-2-diphospho-5'-guanosine + 7,8-didemethyl-8-hydroxy-5-deazariboflavin = oxidized coenzyme F420-0 + GMP + H(+) [RHEA:63444]
  Cofactors: Mg(2+)
  Evidence for the pathway: by sequence model
Member: Coenzyme F420:L-glutamate ligase, gene cofE (MmarC7_0184), UniProt A6VFM8, EC 6.3.2.31, 6.3.2.34
  oxidized coenzyme F420-0 + GTP + L-glutamate = oxidized coenzyme F420-1 + GDP + phosphate + H(+) [RHEA:30555]
  oxidized coenzyme F420-1 + GTP + L-glutamate = oxidized coenzyme F420-2 + GDP + phosphate + H(+) [RHEA:30523]
  Cofactors: Mg(2+), Mn(2+), K(+)
  Function: Catalyzes the GTP-dependent successive addition of two or more gamma-linked L-glutamates to the L-lactyl phosphodiester of 7,8-didemethyl-8-hydroxy-5-deazariboflavin (F420-0) to form coenzyme F420-0-glutamyl-glutamate (F420-2) or polyglutamated F420 derivatives.
  Evidence for the pathway: by sequence model
Member: L-fuculose phosphate aldolase, gene fucA (MmarC7_0434), UniProt A6VGC7, EC 4.1.2.17
  L-fuculose 1-phosphate = (S)-lactaldehyde + dihydroxyacetone phosphate [RHEA:12933]
  Cofactors: Zn(2+)
  Evidence for the pathway: by similarity
